pyruvate fermentation to acetate IV

Source: MetaCyc pathway diagram

Processes:
1. acetate + ATP <=> ADP + acetyl phosphate
   catalysed by: acetate kinase; Ack (needs or is activated by Mg2+) (inhibited by diethylpyrocarbonate, phenylglyoxal); 129982 [chloroplast]; AckA (needs or is activated by Mg2+) (inhibited by p-chloromercuribenzoate); acetate kinase (needs or is activated by Mg2+); AckA (needs or is activated by Mn2+) (inhibited by p-hydroxymercuribenzoate, Hg2+); AckA; PurT; EutQ; EutP
2. acetyl phosphate + coenzyme A <=> acetyl-CoA + phosphate
   catalysed by: Pta; phosphotransacetylase; Pta [plasma membrane] (needs or is activated by K+ [plasma membrane]) (inhibited by sulfate [plasma membrane], Na+ [plasma membrane], arsenate [plasma membrane], phosphate [plasma membrane]); phosphate acetyltransferase; EutD (needs or is activated by pyruvate); PduL; Cre09.g396650.t1.1 [chloroplast]; Pta (needs or is activated by ammonium chloride, Mg2+) (inhibited by ammonium sulfate); Pta (needs or is activated by pyruvate, phosphoenolpyruvate) (inhibited by phosphoenolpyruvate, ATP, pyruvate, NADPH, NADH, ADP); Pta (needs or is activated by K+, ammonium) (inhibited by Na+)
3. formate + acetyl-CoA <=> coenzyme A + pyruvate
   catalysed by: Pfl; activated pyruvate-formate lyase (inhibited by methacrylate, O2, phosphinate); Pfl (inhibited by DHAP, D-glyceraldehyde 3-phosphate); activated 2-ketobutyrate formate-lyase / pyruvate formate-lyase 4; pyruvate formate lyase [mitochondrion] + pyruvate formate lyase activating enzyme [mitochondrion]

Identifier: PWY-5485
